Organism: Arabidopsis thaliana
EC: 5.4.99.56

## Function
Converts oxidosqualene to tirucalladienol.

## Reactions catalysed
(S)-2,3-Epoxysqualene => Tirucalla-7,24-dien-3β-ol

Enzyme or complex: Tirucalladienol synthase (PEN3, UniProt Q9LVY2)